Relations of Homo sapiens RGS20 in INOH, through Pathway Commons
Pathway Commons derived these pairs by rule from the database's reactions. Any PMIDs belong to those reactions, and may not test the pair. Where INOH names a whole class, such as kinases, every member is listed, tested or not.

RGS20 is in a complex with GNAI1 [PMID 14762218, 20859254]; GNAI2 [PMID 14762218]; GNAQ [PMID 14762218]; GNAS [PMID 14762218].